Pathway figure: Molecular pathway changes caused by TTFields on glioma, GBM, MPM, NSCLC, and breast cancer Fig. 1A, Gliomas and glioblastomas
Paper: The schemes, mechanisms and molecular pathway changes of Tumor Treating Fields (TTFields) alone or in combination with radiotherapy and chemotherapy. Guilong Tanzhu, et al. Cell Death Discov. 2022;8:416. PMC9553876, F1
Automatic matches of the figure's words to Homo sapiens gene names (unchecked): MTOR, CGAS, AIM2, RHOA, BRCA1
Automatic matches of the figure's words to Mus musculus gene names (unchecked): Mtor, Cgas, ac, Aim2, Ad, Rhoa, Brca1

Caption: A Aa After TTFields treatment, Beclin1 increases the binding of Atg14L and Vps34(the positively regulated autophagosome) and decreases Bcl-2(the negatively regulated autophagosome), leading to glioma cells and tumor stem cell autophagy. Meanwhile, activation of the AKT2/mTOR/p70S6K axis also leads to autophagy. A Ab TTFields up-regulates caspase3, caspase7 or increases BAX, down-regulates BCL-2 expression, and leads to apoptosis. A Ac TTFields destroys the nuclear membrane, generates micronuclei and double strand breaks, activate the cGAS-Sting signaling pathway to increase the expression of proinflammatory factors and type I interferon, and through the AIM2-Caspase1 inflammasome Cleavage of GSDMD and release of LDH leads to pyroptosis and immune activation ultimately. A Ad TTFields inhibits IκBα phosphorylation and NF-κB p65 translocation, the expression of MMP2 and MMP9, and ultimately inhibits cell invasion, metastasis, and EMT processes. A Ae TTFields promotes phosphorylation of GEF-H1, which further activates RhoA, ultimately leading to focal adhesions and cytoskeleton reorganization. A Af TTFields causes Endoplasmic Reticulum stress and releases ATP, which activates AMPK and ULK, leading to resistance to TTFields. A Ag TTFields attenuates tube formation and angiogenesis by down-regulating the expression of HIF1α and VEGF. A Ah Upregulation of BRCA1 and GADD45 results in G2/M phase arrest. B Breast cancer. Septins are abnormally distributed. C Non-small cell lung cancer. TTFields lead to R loop formation and replication stress. D MPM. Elevated TP53, P21, and P27 lead to G1 phase blockade.
